iBWG_1329: Transport, Inner Membrane (part 1 of 2)
Organism: Escherichia coli BW2952
333 reactions and 239 genes.

1. 1,2 diacylglycerol transport via flipping (periplasm to cytoplasm, n-C12:0) (12DGR120tipp)
   1,2-Diacyl-sn-glycerol (didodecanoyl, n-C12:0) [periplasm] => 1,2-Diacyl-sn-glycerol (didodecanoyl, n-C12:0) [cytosol]

2. 1,2 diacylglycerol transport via flipping (periplasm to cytoplasm, n-C14:0) (12DGR140tipp)
   1,2-Diacyl-sn-glycerol (ditetradecanoyl, n-C14:0) [periplasm] => 1,2-Diacyl-sn-glycerol (ditetradecanoyl, n-C14:0) [cytosol]

3. 1,2 diacylglycerol transport via flipping (periplasm to cytoplasm, n-C14:1) (12DGR141tipp)
   1,2-Diacyl-sn-glycerol (ditetradec-7-enoyl, n-C14:1) [periplasm] => 1,2-Diacyl-sn-glycerol (ditetradec-7-enoyl, n-C14:1) [cytosol]

4. 1,2 diacylglycerol transport via flipping (periplasm to cytoplasm, n-C16:0) (12DGR160tipp)
   1,2-Diacyl-sn-glycerol (dihexadecanoyl, n-C16:0) [periplasm] => 1,2-Diacyl-sn-glycerol (dihexadecanoyl, n-C16:0) [cytosol]

5. 1,2 diacylglycerol transport via flipping (periplasm to cytoplasm, n-C16:1) (12DGR161tipp)
   1,2-Diacyl-sn-glycerol (dihexadec-9-enoyl, n-C16:1) [periplasm] => 1,2-Diacyl-sn-glycerol (dihexadec-9-enoyl, n-C16:1) [cytosol]

6. 1,2 diacylglycerol transport via flipping (periplasm to cytoplasm, n-C18:0) (12DGR180tipp)
   1,2-Diacyl-sn-glycerol (dioctadecanoyl, n-C18:0) [periplasm] => 1,2-Diacyl-sn-glycerol (dioctadecanoyl, n-C18:0) [cytosol]

7. 1,2 diacylglycerol transport via flipping (periplasm to cytoplasm, n-C18:1) (12DGR181tipp)
   1,2-Diacyl-sn-glycerol (dioctadec-11-enoyl, n-C18:1) [periplasm] => 1,2-Diacyl-sn-glycerol (dioctadec-11-enoyl, n-C18:1) [cytosol]

8. (R)-Propane-1,2-diol facilitated transport (periplasm) (12PPDRtpp)
   (R)-Propane-1,2-diol [periplasm] <=> (R)-Propane-1,2-diol [cytosol]

9. (S)-Propane-1,2-diol facilitated transport (periplasm) (12PPDStpp)
   (S)-Propane-1,2-diol [periplasm] <=> (S)-Propane-1,2-diol [cytosol]

10. 2,3-diaminopropionate transport in via proton symport (23DAPPAt2pp)
   2,3-diaminopropionate [periplasm] + H+ [periplasm] => 2,3-diaminopropionate [cytosol] + H+ [cytosol]

11. 1,4-alpha-D-glucan transport via ABC system (periplasm) (14GLUCANabcpp)
   1,4-alpha-D-glucan [periplasm] + ATP [cytosol] + H2O [cytosol] => 1,4-alpha-D-glucan [cytosol] + ADP [cytosol] + H+ [cytosol] + Phosphate [cytosol]
   Genes: BWG_RS20770 and malF and malG and BWG_RS20780

12. 2-Acyl-sn-glycero-3-phosphatidate (n-C12:0) transporter via facilitated diffusion (periplasm) (2AGPA120tipp)
   2-dodecanoyl-sn-glycerol 3-phosphate [periplasm] => 2-dodecanoyl-sn-glycerol 3-phosphate [cytosol]
   Genes: BWG_RS14205

13. 2-Acyl-sn-glycero-3-phosphatidate (n-C14:0) transporter via facilitated diffusion (periplasm) (2AGPA140tipp)
   2-tetradecanoyl-sn-glycerol 3-phosphate [periplasm] => 2-tetradecanoyl-sn-glycerol 3-phosphate [cytosol]
   Genes: BWG_RS14205

14. 3-hydroxypropionate transport via proton symport (periplasm) (3HPPtpp)
   3-Hydroxypropanoate [cytosol] + H+ [cytosol] => 3-Hydroxypropanoate [periplasm] + H+ [periplasm]

15. 2-Acyl-sn-glycero-3-phosphatidate (n-C14:1) transporter via facilitated diffusion (periplasm) (2AGPA141tipp)
   2-tetradec-7-enoyl-sn-glycerol 3-phosphate [periplasm] => 2-tetradec-7-enoyl-sn-glycerol 3-phosphate [cytosol]
   Genes: BWG_RS14205

16. 2-Acyl-sn-glycero-3-phosphatidate (n-C16:0) transporter via facilitated diffusion (periplasm) (2AGPA160tipp)
   2-hexadecanoyl-sn-glycerol 3-phosphate [periplasm] => 2-hexadecanoyl-sn-glycerol 3-phosphate [cytosol]
   Genes: BWG_RS14205

17. 2-Acyl-sn-glycero-3-phosphatidate (n-C16:1) transporter via facilitated diffusion (periplasm) (2AGPA161tipp)
   2-hexadec-9-enoyl-sn-glycerol 3-phosphate [periplasm] => 2-hexadec-9-enoyl-sn-glycerol 3-phosphate [cytosol]
   Genes: BWG_RS14205

18. 2-Acyl-sn-glycero-3-phosphatidate (n-C18:0) transporter via facilitated diffusion (periplasm) (2AGPA180tipp)
   2-octadecanoyl-sn-glycerol 3-phosphate [periplasm] => 2-octadecanoyl-sn-glycerol 3-phosphate [cytosol]
   Genes: BWG_RS14205

19. 2-Acyl-sn-glycero-3-phosphatidate (n-C18:1) transporter via facilitated diffusion (periplasm) (2AGPA181tipp)
   2-octadec-11-enoyl-sn-glycerol 3-phosphate [periplasm] => 2-octadec-11-enoyl-sn-glycerol 3-phosphate [cytosol]
   Genes: BWG_RS14205

20. 2-Acyl-sn-glycero-3-phosphoethanolamine (n-C12:0) transporter via facilitated diffusion (periplasm) (2AGPE120tipp)
   2-Acyl-sn-glycero-3-phosphoethanolamine (n-C12:0) [periplasm] => 2-Acyl-sn-glycero-3-phosphoethanolamine (n-C12:0) [cytosol]
   Genes: BWG_RS14205

21. 2-Acyl-sn-glycero-3-phosphoethanolamine (n-C14:0) transporter via facilitated diffusion (periplasm) (2AGPE140tipp)
   2-Acyl-sn-glycero-3-phosphoethanolamine (n-C14:0) [periplasm] => 2-Acyl-sn-glycero-3-phosphoethanolamine (n-C14:0) [cytosol]
   Genes: BWG_RS14205

22. 2-Acyl-sn-glycero-3-phosphoethanolamine (n-C14:1) transporter via facilitated diffusion (periplasm) (2AGPE141tipp)
   2-Acyl-sn-glycero-3-phosphoethanolamine (n-C14:1) [periplasm] => 2-Acyl-sn-glycero-3-phosphoethanolamine (n-C14:1) [cytosol]
   Genes: BWG_RS14205

23. 2-Acyl-sn-glycero-3-phosphoethanolamine (n-C16:0) transporter via facilitated diffusion (periplasm) (2AGPE160tipp)
   2-Acyl-sn-glycero-3-phosphoethanolamine (n-C16:0) [periplasm] => 2-Acyl-sn-glycero-3-phosphoethanolamine (n-C16:0) [cytosol]
   Genes: BWG_RS14205

24. 2-Acyl-sn-glycero-3-phosphoethanolamine (n-C16:1) transporter via facilitated diffusion (periplasm) (2AGPE161tipp)
   2-Acyl-sn-glycero-3-phosphoethanolamine (n-C16:1) [periplasm] => 2-Acyl-sn-glycero-3-phosphoethanolamine (n-C16:1) [cytosol]
   Genes: BWG_RS14205

25. 2-Acyl-sn-glycero-3-phosphoethanolamine (n-C18:0) transporter via facilitated diffusion (periplasm) (2AGPE180tipp)
   2-Acyl-sn-glycero-3-phosphoethanolamine (n-C18:0) [periplasm] => 2-Acyl-sn-glycero-3-phosphoethanolamine (n-C18:0) [cytosol]
   Genes: BWG_RS14205

26. 2-Acyl-sn-glycero-3-phosphoethanolamine (n-C18:1) transporter via facilitated diffusion (periplasm) (2AGPE181tipp)
   2-Acyl-sn-glycero-3-phosphoethanolamine (n-C18:1) [periplasm] => 2-Acyl-sn-glycero-3-phosphoethanolamine (n-C18:1) [cytosol]
   Genes: BWG_RS14205

27. 2-Acyl-sn-glycero-3-phosphoglycerol (n-C12:0) transporter via facilitated diffusion (periplasm) (2AGPG120tipp)
   2-Acyl-sn-glycero-3-phosphoglycerol (n-C12:0) [periplasm] => 2-Acyl-sn-glycero-3-phosphoglycerol (n-C12:0) [cytosol]
   Genes: BWG_RS14205

28. 2-Acyl-sn-glycero-3-phosphoglycerol (n-C14:0) transporter via facilitated diffusion (periplasm) (2AGPG140tipp)
   2-Acyl-sn-glycero-3-phosphoglycerol (n-C14:0) [periplasm] => 2-Acyl-sn-glycero-3-phosphoglycerol (n-C14:0) [cytosol]
   Genes: BWG_RS14205

29. 5-Methylthio-D-ribose transport via proton symport (periplasm) (5MTRtpp)
   5-Methylthio-D-ribose [cytosol] + H+ [cytosol] => 5-Methylthio-D-ribose [periplasm] + H+ [periplasm]

30. Acetoacetate transport via proton symport  (periplasm) (ACACt2pp)
   Acetoacetate [periplasm] + H+ [periplasm] <=> Acetoacetate [cytosol] + H+ [cytosol]
   Genes: BWG_RS11045

31. 5-Dehydro-D-gluconate transport via proton symport, reversible (periplasm) (5DGLCNt2rpp)
   5-Dehydro-D-gluconate [periplasm] + H+ [periplasm] <=> 5-Dehydro-D-gluconate [cytosol] + H+ [cytosol]
   Genes: BWG_RS21970

32. Acetaldehyde reversible transport (periplasm) (ACALDtpp)
   Acetaldehyde [periplasm] <=> Acetaldehyde [cytosol]
   Genes: none (spontaneous)

33. N-acetyl-D-mannosamine transport via PTS  (periplasm) (ACMANAptspp)
   N-Acetyl-D-mannosamine [periplasm] + Phosphoenolpyruvate [cytosol] => N-Acetyl-D-mannosamine 6-phosphate [cytosol] + Pyruvate [cytosol]
   Genes: BWG_RS08970 and BWG_RS08975 and BWG_RS08980 and BWG_RS12040 and BWG_RS12045

34. Pyruvate reversible transport via proton symport (periplasm) (PYRt2rpp)
   H+ [periplasm] + Pyruvate [periplasm] <=> H+ [cytosol] + Pyruvate [cytosol]

35. Acetate reversible transport via proton symport (periplasm) (ACt2rpp)
   Acetate [periplasm] + H+ [periplasm] <=> Acetate [cytosol] + H+ [cytosol]

36. N-Acetyl-D-glucosamine transport via PEP:Pyr PTS  (periplasm) (ACGAptspp)
   N-Acetyl-D-glucosamine [periplasm] + Phosphoenolpyruvate [cytosol] => N-Acetyl-D-glucosamine 6-phosphate [cytosol] + Pyruvate [cytosol]
   Genes: (BWG_RS12050 and BWG_RS05270 and BWG_RS12040 and BWG_RS12045) or (BWG_RS03030 and BWG_RS12040 and BWG_RS12045)

37. Na+/Acetate symport (periplasm) (ACt4pp)
   Acetate [periplasm] + Sodium [periplasm] => Acetate [cytosol] + Sodium [cytosol]
   Genes: BWG_RS20950

38. O-Acetyl-L-serine export via facilitated transport (ACSERtpp)
   O-Acetyl-L-serine [cytosol] => O-Acetyl-L-serine [periplasm]
   Genes: BWG_RS12900 or BWG_RS07495

39. N-acetylmuramate transport via PEP:Pyr PTS (periplasm) (ACMUMptspp)
   N-Acetylmuramate [periplasm] + Phosphoenolpyruvate [cytosol] => N-acetylmuramate 6-phosphate [cytosol] + Pyruvate [cytosol]
   Genes: BWG_RS12050 and BWG_RS12110 and BWG_RS12040 and BWG_RS12045

40. N-acetylneuraminate proton symport (periplasm) (ACNAMt2pp)
   N-Acetylneuraminate [periplasm] + H+ [periplasm] => N-Acetylneuraminate [cytosol] + H+ [cytosol]
   Genes: BWG_RS16170

41. Adenine transport via proton symport (reversible) (periplasm) (ADEt2rpp)
   Adenine [periplasm] + H+ [periplasm] <=> Adenine [cytosol] + H+ [cytosol]
   Genes: BWG_RS18435 or BWG_RS18500

42. Adenosine transport in via proton symport (periplasm) (ADNt2pp_copy2)
   Adenosine [periplasm] + H+ [periplasm] <=> Adenosine [cytosol] + H+ [cytosol]
   Genes: BWG_RS11990

43. Adenosine transport in via proton symport (periplasm) (ADNt2pp_copy1)
   Adenosine [periplasm] + H+ [periplasm] => Adenosine [cytosol] + H+ [cytosol]
   Genes: BWG_RS14850 or BWG_RS11920

44. Adenosylcobalamin transport via ABC system (periplasm) (ADOCBLabcpp)
   Adenosylcobalamin [periplasm] + ATP [cytosol] + H2O [cytosol] => Adenosylcobalamin [cytosol] + ADP [cytosol] + H+ [cytosol] + Phosphate [cytosol]
   Genes: BWG_RS08415 and BWG_RS08405 and BWG_RS00805

45. L-alanine transport in via proton symport (periplasm) (ALAt2pp_copy2)
   L-Alanine [periplasm] + H+ [periplasm] <=> L-Alanine [cytosol] + H+ [cytosol]

46. D-alanyl-D-alanine (DalaDala) transport via ABC system (periplasm) (ALAALAabcpp)
   D-Alanyl-D-alanine [periplasm] + ATP [cytosol] + H2O [cytosol] => ADP [cytosol] + D-Alanyl-D-alanine [cytosol] + H+ [cytosol] + Phosphate [cytosol]
   Genes: (BWG_RS07255 and BWG_RS07250 and BWG_RS07245 and BWG_RS07240 and BWG_RS07235) or (BWG_RS17850 and BWG_RS17840 and BWG_RS17835 and BWG_RS17830 and BWG_RS17825)

47. 2-oxoglutarate reversible transport via symport (periplasm) (AKGt2rpp)
   2-Oxoglutarate [periplasm] + H+ [periplasm] <=> 2-Oxoglutarate [cytosol] + H+ [cytosol]
   Genes: BWG_RS12950

48. L-alanine transport in via proton symport (periplasm) (ALAt2pp_copy1)
   L-Alanine [periplasm] + H+ [periplasm] => L-Alanine [cytosol] + H+ [cytosol]
   Genes: BWG_RS21695

49. L-alanine transport via ABC system (periplasm) (ALAabcpp)
   L-Alanine [periplasm] + ATP [cytosol] + H2O [cytosol] => ADP [cytosol] + L-Alanine [cytosol] + H+ [cytosol] + Phosphate [cytosol]
   Genes: livF and BWG_RS17350 and BWG_RS17360 and BWG_RS17380 and BWG_RS17355

50. L-alanine transport in via sodium symport (periplasm) (ALAt4pp)
   L-Alanine [periplasm] + Sodium [periplasm] => L-Alanine [cytosol] + Sodium [cytosol]
   Genes: BWG_RS00040

51. L-asparagine transport via ABC system (periplasm) (ASNabcpp)
   L-Asparagine [periplasm] + ATP [cytosol] + H2O [cytosol] => ADP [cytosol] + L-Asparagine [cytosol] + H+ [cytosol] + Phosphate [cytosol]

52. L-asparagine reversible transport via proton symport (periplasm) (ASNt2rpp)
   L-Asparagine [periplasm] + H+ [periplasm] <=> L-Asparagine [cytosol] + H+ [cytosol]
   Genes: BWG_RS07090

53. Allantoin transport in via proton symport (periplasm) (ALLTNt2rpp)
   Allantoin [periplasm] + H+ [periplasm] <=> Allantoin [cytosol] + H+ [cytosol]
   Genes: BWG_RS02155

54. Arbutin transport via PEP:Pyr PTS (periplasm) (ARBTptspp)
   Arbutin [periplasm] + Phosphoenolpyruvate [cytosol] => Arbutin 6-phosphate [cytosol] + Pyruvate [cytosol]
   Genes: (BWG_RS18815 and BWG_RS12040 and BWG_RS12045) or (BWG_RS13570 and BWG_RS12040 and BWG_RS12045)

55. D-allose transport via ABC system (periplasm) (ALLabcpp)
   D-Allose [periplasm] + ATP [cytosol] + H2O [cytosol] => ADP [cytosol] + D-Allose [cytosol] + H+ [cytosol] + Phosphate [cytosol]
   Genes: BWG_RS21060 and BWG_RS21065 and BWG_RS21055

56. Aerobactin transport via ABC system (periplasm) (ARBTNabcpp)
   Aerobactin [periplasm] + ATP [cytosol] + H2O [cytosol] => ADP [cytosol] + Aerobactin [cytosol] + H+ [cytosol] + Phosphate [cytosol]
   Genes: BWG_RS00780 and BWG_RS00770 and BWG_RS00775

57. L-aspartate transport in via proton symport (periplasm) (ASPt2pp_copy2)
   L-Aspartate [periplasm] + H+ [periplasm] <=> L-Aspartate [cytosol] + H+ [cytosol]

58. Biotin transport via proton symport (periplasm) (BTNt2ipp)
   Biotin [periplasm] + H+ [periplasm] => Biotin [cytosol] + H+ [cytosol]

59. Cobinamide transport via ABC system (uptake, periplasm) (CBIuabcpp), EC 3.6.3.33
   ATP [cytosol] + Cobinamide [periplasm] + H2O [cytosol] => ADP [cytosol] + Cobinamide [cytosol] + H+ [cytosol] + Phosphate [cytosol]
   Genes: BWG_RS08415 and BWG_RS08405 and BWG_RS00805

60. Butyrate transport via proton symport, reversible (periplasm) (BUTt2rpp)
   Butyrate (n-C4:0) [periplasm] + H+ [periplasm] <=> Butyrate (n-C4:0) [cytosol] + H+ [cytosol]
   Genes: BWG_RS11045

61. Cob(1)alamin transport via ABC system (periplasm) (CBL1abcpp), EC 3.6.3.33
   ATP [cytosol] + Cob(I)alamin [periplasm] + H2O [cytosol] => ADP [cytosol] + Cob(I)alamin [cytosol] + H+ [cytosol] + Phosphate [cytosol]
   Genes: BWG_RS08415 and BWG_RS08405 and BWG_RS00805

62. Arsenite efflux via ATP hydrolysis (periplasm) (ASO3t8pp), EC 3.6.3.16
   Arsenite [cytosol] + ATP [cytosol] + H2O [cytosol] => ADP [cytosol] + Arsenite [periplasm] + H+ [cytosol] + Phosphate [cytosol]
   Genes: BWG_RS17610

63. Beta-alanine transport in via proton symport (periplasm) (BALAt2pp)
   Beta-Alanine [periplasm] + H+ [periplasm] => Beta-Alanine [cytosol] + H+ [cytosol]
   Genes: BWG_RS21695

64. L-ascorbate transport via PEP:Pyr PTS (periplasm) (ASCBptspp)
   L-Ascorbate [periplasm] + Phosphoenolpyruvate [cytosol] => L-ascorbate-6-phosphate [cytosol] + Pyruvate [cytosol]
   Genes: BWG_RS12040 and BWG_RS12045 and BWG_RS21625 and BWG_RS21620 and BWG_RS21615

65. L-aspartate transport via ABC system (periplasm) (ASPabcpp), EC 3.6.3.21
   L-Aspartate [periplasm] + ATP [cytosol] + H2O [cytosol] => ADP [cytosol] + L-Aspartate [cytosol] + H+ [cytosol] + Phosphate [cytosol]
   Genes: BWG_RS02930 and BWG_RS02925 and BWG_RS02920 and artP

66. Aspartate transport via proton symport (2 H) (periplasm) (ASPt2_2pp)
   L-Aspartate [periplasm] + 2 H+ [periplasm] => L-Aspartate [cytosol] + 2 H+ [cytosol]
   Genes: BWG_RS17755

67. L-asparate transport via proton symport (3 H) (periplasm) (ASPt2_3pp)
   L-Aspartate [periplasm] + 3 H+ [periplasm] => L-Aspartate [cytosol] + 3 H+ [cytosol]
   Genes: BWG_RS21330 or BWG_RS21245

68. L-aspartate transport in via proton symport (periplasm) (ASPt2pp_copy1)
   L-Aspartate [periplasm] + H+ [periplasm] => L-Aspartate [cytosol] + H+ [cytosol]
   Genes: BWG_RS21000

69. Chitobiose transport via PEP:Pyr PTS (periplasm) (CHTBSptspp)
   N,N'-diacetylchitobiose [periplasm] + Phosphoenolpyruvate [cytosol] => Diacetylchitobiose-6-phosphate [cytosol] + Pyruvate [cytosol]
   Genes: BWG_RS12045

70. L-Cysteinylglycine (Cys-Gly) transport via ABC system (periplasm) (CGLYabcpp)
   ATP [cytosol] + Cys Gly [periplasm] + H2O [cytosol] => ADP [cytosol] + Cys Gly [cytosol] + H+ [cytosol] + Phosphate [cytosol]
   Genes: BWG_RS17850 and BWG_RS17840 and BWG_RS17835 and BWG_RS17830 and BWG_RS17825

71. Butanesulfonate transport via ABC system (periplasm) (BUTSO3abcpp)
   ATP [cytosol] + Butanesulfonate [periplasm] + H2O [cytosol] => ADP [cytosol] + Butanesulfonate [cytosol] + H+ [cytosol] + Phosphate [cytosol]
   Genes: (BWG_RS04390 and BWG_RS04375 and ssuC) or (BWG_RS01415 and tauB and BWG_RS01425)

72. CO2 transporter via diffusion (periplasm) (CO2tpp)
   CO2 [periplasm] <=> CO2 [cytosol]
   Genes: none (spontaneous)

73. Choline transport via ABC system (periplasm) (CHLabcpp)
   ATP [cytosol] + Choline [periplasm] + H2O [cytosol] => ADP [cytosol] + Choline [cytosol] + H+ [cytosol] + Phosphate [cytosol]
   Genes: BWG_RS10570 and BWG_RS10575 and BWG_RS10580 and BWG_RS10585

74. Choline transport via proton symport (periplasm) (CHLt2pp)
   Choline [periplasm] + H+ [periplasm] => Choline [cytosol] + H+ [cytosol]
   Genes: BWG_RS08885

75. Coprogen transport via ABC system (periplasm) (CPGNabcpp)
   ATP [cytosol] + Coprogen [periplasm] + H2O [cytosol] => ADP [cytosol] + Coprogen [cytosol] + H+ [cytosol] + Phosphate [cytosol]
   Genes: BWG_RS00780 and BWG_RS00770 and BWG_RS00775

76. D-cysteine uptake via ABC system (periplasm) (CYSDabcpp)
   ATP [cytosol] + D-Cysteine [periplasm] + H2O [cytosol] => ADP [cytosol] + D-Cysteine [cytosol] + H+ [cytosol] + Phosphate [cytosol]

77. M-diaminopimelic acid ABC transport (periplasm) (DAPabcpp)
   Meso-2,6-Diaminoheptanedioate [periplasm] + ATP [cytosol] + H2O [cytosol] => Meso-2,6-Diaminoheptanedioate [cytosol] + ADP [cytosol] + H+ [cytosol] + Phosphate [cytosol]

78. Cytidine transport in via proton symport (periplasm) (CYTDt2pp_copy2)
   Cytidine [periplasm] + H+ [periplasm] <=> Cytidine [cytosol] + H+ [cytosol]
   Genes: BWG_RS11990

79. Crotonobetaine transport via ABC system (periplasm) (CTBTabcpp)
   ATP [cytosol] + Crotonobetaine [periplasm] + H2O [cytosol] => ADP [cytosol] + Crotonobetaine [cytosol] + H+ [cytosol] + Phosphate [cytosol]
   Genes: BWG_RS13375 and BWG_RS13380 and BWG_RS13385

80. Cronobetaine outward transport (H+ antiport) (CTBTt2rpp)
   Crotonobetaine [periplasm] + H+ [periplasm] <=> Crotonobetaine [cytosol] + H+ [cytosol]
   Genes: BWG_RS21175

81. L-carnitine transport via ABC system (periplasm) (CRNabcpp)
   ATP [cytosol] + L-Carnitine [periplasm] + H2O [cytosol] => ADP [cytosol] + L-Carnitine [cytosol] + H+ [cytosol] + Phosphate [cytosol]
   Genes: BWG_RS13375 and BWG_RS13380 and BWG_RS13385

82. L-carnitine outward transport (H+ antiport) (CRNt2rpp)
   L-Carnitine [periplasm] + H+ [periplasm] <=> L-Carnitine [cytosol] + H+ [cytosol]
   Genes: BWG_RS21175

83. D-alanine transport in via proton symport (periplasm) (DALAt2pp)
   D-Alanine [periplasm] + H+ [periplasm] => D-Alanine [cytosol] + H+ [cytosol]
   Genes: BWG_RS21695

84. Deoxyadenosine transport in via proton symport (periplasm) (DADNt2pp)
   Deoxyadenosine [periplasm] + H+ [periplasm] => Deoxyadenosine [cytosol] + H+ [cytosol]
   Genes: BWG_RS14850 or BWG_RS11920

85. Carnitine/butyrobetaine antiporter (periplasm) (CRNt7pp)
   L-Carnitine [periplasm] + Gamma-butyrobetaine [cytosol] => L-Carnitine [cytosol] + Gamma-butyrobetaine [periplasm]
   Genes: BWG_RS00210

86. Cytidine transport in via proton symport (periplasm) (CYTDt2pp_copy1)
   Cytidine [periplasm] + H+ [periplasm] => Cytidine [cytosol] + H+ [cytosol]
   Genes: BWG_RS11920 or BWG_RS14850

87. D-lactate transport via proton symport (periplasm) (D_LACt2pp)
   H+ [periplasm] + D-Lactate [periplasm] <=> H+ [cytosol] + D-Lactate [cytosol]
   Genes: BWG_RS14905

88. Dihydroxyacetone transport via facilitated diffusion (periplasm) (DHAtpp)
   Dihydroxyacetone [periplasm] <=> Dihydroxyacetone [cytosol]

89. Deoxycytidine transport in via proton symport (periplasm) (DCYTt2pp)
   Deoxycytidine [periplasm] + H+ [periplasm] => Deoxycytidine [cytosol] + H+ [cytosol]
   Genes: BWG_RS11920 or BWG_RS14850

90. Deoxyguanosine transport in via proton symport (periplasm) (DGSNt2pp)
   Deoxyguanosine [periplasm] + H+ [periplasm] => Deoxyguanosine [cytosol] + H+ [cytosol]
   Genes: BWG_RS14850

91. Deoxyinosine transport in via proton symport (periplasm) (DINSt2pp)
   Deoxyinosine [periplasm] + H+ [periplasm] => Deoxyinosine [cytosol] + H+ [cytosol]
   Genes: BWG_RS14850

92. 2-dehydro-3-deoxy-D-gluconate transport via proton symport, reversible (periplasm) (DDGLCNt2rpp)
   2-Dehydro-3-deoxy-D-gluconate [periplasm] + H+ [periplasm] <=> 2-Dehydro-3-deoxy-D-gluconate [cytosol] + H+ [cytosol]
   Genes: BWG_RS19780

93. Dimethyl sulfoxide transport via diffusion (periplasm) (DMSOtpp)
   Dimethyl sulfoxide [periplasm] <=> Dimethyl sulfoxide [cytosol]
   Genes: none (spontaneous)

94. Deoxyuridine transport in via proton symport (periplasm) (DURIt2pp)
   Deoxyuridine [periplasm] + H+ [periplasm] => Deoxyuridine [cytosol] + H+ [cytosol]
   Genes: BWG_RS14850 or BWG_RS11920

95. D-serine transport in via proton symport (periplasm) (DSERt2pp)
   H+ [periplasm] + D-Serine [periplasm] => H+ [cytosol] + D-Serine [cytosol]
   Genes: BWG_RS21695

96. Ethanolamine transport in via proton symport (ETHAt2pp)
   Ethanolamine [periplasm] + H+ [periplasm] => Ethanolamine [cytosol] + H+ [cytosol]

97. Ethanol reversible transport via diffusion (periplasm) (ETOHtrpp)
   Ethanol [periplasm] <=> Ethanol [cytosol]
   Genes: none (spontaneous)

98. Formaldehyde transport via diffusion (periplasm) (FALDtpp)
   Formaldehyde [periplasm] <=> Formaldehyde [cytosol]
   Genes: none (spontaneous)

99. Ethanesulfonate transport via ABC system (periplasm) (ETHSO3abcpp)
   ATP [cytosol] + Ethanesulfonate [periplasm] + H2O [cytosol] => ADP [cytosol] + Ethanesulfonate [cytosol] + H+ [cytosol] + Phosphate [cytosol]
   Genes: BWG_RS04390 and BWG_RS04375 and ssuC

100. Fructose transport via PEP:Pyr PTS (f6p generating) (periplasm) (FRUpts2pp)
   D-Fructose [periplasm] + Phosphoenolpyruvate [cytosol] => D-Fructose 6-phosphate [cytosol] + Pyruvate [cytosol]
   Genes: BWG_RS08970 and BWG_RS08975 and BWG_RS08980 and BWG_RS12040 and BWG_RS12045

101. Enterochelin transport (secretion) (FEENTERtpp)
   Enterochelin [cytosol] + H+ [periplasm] => Enterochelin [periplasm] + H+ [cytosol]
   Genes: BWG_RS02605

102. Fumarate transport via proton symport (2 H) (periplasm) (FUMt2_2pp)
   Fumarate [periplasm] + 2 H+ [periplasm] => Fumarate [cytosol] + 2 H+ [cytosol]
   Genes: BWG_RS17755

103. Fumarate transport via proton symport (3 H) (periplasm) (FUMt2_3pp)
   Fumarate [periplasm] + 3 H+ [periplasm] => Fumarate [cytosol] + 3 H+ [cytosol]
   Genes: BWG_RS21330 or BWG_RS21245 or BWG_RS02760

104. Fructoselysine transport via proton symport (periplasm) (FRULYSt2pp)
   Fructoselysine [periplasm] + H+ [periplasm] => Fructoselysine [cytosol] + H+ [cytosol]
   Genes: frlA

105. D-fructuronate transport via proton symport, reversible (periplasm) (FRUURt2rpp)
   D-Fructuronate [periplasm] + H+ [periplasm] <=> D-Fructuronate [cytosol] + H+ [cytosol]
   Genes: BWG_RS22310

106. Sn-glycerol-3-phosphoethanolamine transport via ABC system (periplasm) (G3PIabcpp)
   ATP [cytosol] + Sn-Glycero-3-phospho-1-inositol [periplasm] + H2O [cytosol] => ADP [cytosol] + Sn-Glycero-3-phospho-1-inositol [cytosol] + H+ [cytosol] + Phosphate [cytosol]
   Genes: BWG_RS17330 and BWG_RS17335 and ugpC and BWG_RS17325

107. Sn-glycerol-3-phosphoserine transport via ABC system (periplasm) (G3PSabcpp)
   ATP [cytosol] + Glycerophosphoserine [periplasm] + H2O [cytosol] => ADP [cytosol] + Glycerophosphoserine [cytosol] + H+ [cytosol] + Phosphate [cytosol]
   Genes: BWG_RS17330 and BWG_RS17335 and ugpC and BWG_RS17325

108. L-fucose transport via proton symport (periplasm) (FUCtpp)
   L-Fucose [periplasm] + H+ [periplasm] <=> L-Fucose [cytosol] + H+ [cytosol]
   Genes: BWG_RS14025

109. Glucose-6-phosphate transport via phosphate antiport (periplasm) (G6Pt6_2pp)
   D-Glucose 6-phosphate [periplasm] + 2 Phosphate [cytosol] => D-Glucose 6-phosphate [cytosol] + 2 Phosphate [periplasm]
   Genes: BWG_RS18510

110. D-glucosamine transport via PEP:Pyr PTS (periplasm) (GAMptspp)
   D-Glucosamine [periplasm] + Phosphoenolpyruvate [cytosol] => D-Glucosamine 6-phosphate [cytosol] + Pyruvate [cytosol]
   Genes: BWG_RS08970 and BWG_RS08975 and BWG_RS08980 and BWG_RS12040 and BWG_RS12045

111. D-glucose transport in via proton symport (periplasm) (GLCt2pp)
   D-Glucose [periplasm] + H+ [periplasm] => D-Glucose [cytosol] + H+ [cytosol]
   Genes: BWG_RS14740

112. D-Glucosamine 6-phosphate transport via phosphate antiport (periplasm) (GAM6Pt6_2pp)
   D-Glucosamine 6-phosphate [periplasm] + 2 Phosphate [cytosol] => D-Glucosamine 6-phosphate [cytosol] + 2 Phosphate [periplasm]
   Genes: BWG_RS18510

113. Sn-glycerol-3-phosphocholine transport via ABC system (periplasm) (G3PCabcpp)
   ATP [cytosol] + Sn-Glycero-3-phosphocholine [periplasm] + H2O [cytosol] => ADP [cytosol] + Sn-Glycero-3-phosphocholine [cytosol] + H+ [cytosol] + Phosphate [cytosol]
   Genes: BWG_RS17330 and BWG_RS17335 and ugpC and BWG_RS17325

114. D-glucarate transport via proton symport, reversible (periplasm) (GLCRt2rpp)
   D-Glucarate [periplasm] + H+ [periplasm] <=> D-Glucarate [cytosol] + H+ [cytosol]
   Genes: BWG_RS15670 or BWG_RS13960

115. Galactitol transport via PEP:Pyr PTS (periplasm) (GALTptspp)
   Galactitol [periplasm] + Phosphoenolpyruvate [cytosol] => Galactitol 1-phosphate [cytosol] + Pyruvate [cytosol]
   Genes: BWG_RS10390 and BWG_RS10385 and BWG_RS10380 and BWG_RS12040 and BWG_RS12045

116. D-glucuronate transport via proton symport, reversible (periplasm) (GLCURt2rpp)
   D-Glucuronate [periplasm] + H+ [periplasm] <=> D-Glucuronate [cytosol] + H+ [cytosol]
   Genes: BWG_RS19780 or BWG_RS15520

117. D-galacturonate transport via proton symport, reversible (periplasm) (GALURt2rpp)
   D-Galacturonate [periplasm] + H+ [periplasm] <=> D-Galacturonate [cytosol] + H+ [cytosol]
   Genes: BWG_RS15520

118. D-glucose transport via ABC system (periplasm) (GLCabcpp), EC 3.6.3.17
   ATP [cytosol] + D-Glucose [periplasm] + H2O [cytosol] => ADP [cytosol] + D-Glucose [cytosol] + H+ [cytosol] + Phosphate [cytosol]
   Genes: BWG_RS10675 and BWG_RS10680 and BWG_RS10670

119. Sn-glycerol-3-phosphoethanolamine transport via ABC system (periplasm) (G3PEabcpp)
   ATP [cytosol] + Sn-Glycero-3-phosphoethanolamine [periplasm] + H2O [cytosol] => ADP [cytosol] + Sn-Glycero-3-phosphoethanolamine [cytosol] + H+ [cytosol] + Phosphate [cytosol]
   Genes: BWG_RS17330 and BWG_RS17335 and ugpC and BWG_RS17325

120. Sn-glycerol-3-phosphoglycerol transport via ABC system (periplasm) (G3PGabcpp)
   ATP [cytosol] + Glycerophosphoglycerol [periplasm] + H2O [cytosol] => ADP [cytosol] + Glycerophosphoglycerol [cytosol] + H+ [cytosol] + Phosphate [cytosol]
   Genes: BWG_RS17330 and BWG_RS17335 and ugpC and BWG_RS17325

121. D-galactarte transport via proton symport, reversible (periplasm) (GALCTt2rpp)
   D-Galactarate [periplasm] + H+ [periplasm] <=> D-Galactarate [cytosol] + H+ [cytosol]
   Genes: BWG_RS13960 or BWG_RS15670

122. D-galactose transport via ABC system (periplasm) (GALabcpp), EC 3.6.3.17
   ATP [cytosol] + D-Galactose [periplasm] + H2O [cytosol] => ADP [cytosol] + D-Galactose [cytosol] + H+ [cytosol] + Phosphate [cytosol]
   Genes: (BWG_RS10675 and BWG_RS10680 and BWG_RS10670) or (BWG_RS21805 and BWG_RS21790 and BWG_RS21795 and BWG_RS21800)

123. D-galactose transport in via proton symport (periplasm) (GALt2pp)
   D-Galactose [periplasm] + H+ [periplasm] => D-Galactose [cytosol] + H+ [cytosol]
   Genes: BWG_RS14740

124. L-galactonate transport via proton symport (periplasm) (GALCTNLt2pp)
   L-Galactonate [periplasm] + H+ [periplasm] => L-Galactonate [cytosol] + H+ [cytosol]
   Genes: BWG_RS22510

125. D-galactonate transport via proton symport (periplasm) (GALCTNt2pp)
   D-Galactonate [periplasm] + H+ [periplasm] => D-Galactonate [cytosol] + H+ [cytosol]
   Genes: BWG_RS18650

126. Glycine transport in via proton symport (periplasm) (GLYt2pp_copy2)
   Glycine [periplasm] + H+ [periplasm] <=> Glycine [cytosol] + H+ [cytosol]

127. D-gluconate transport via proton symport, reversible (periplasm) (GLCNt2rpp)
   D-Gluconate [periplasm] + H+ [periplasm] <=> D-Gluconate [cytosol] + H+ [cytosol]
   Genes: BWG_RS22310 or BWG_RS17255 or BWG_RS17160 or BWG_RS21970

128. D-glucose transport via PEP:Pyr PTS (periplasm) (GLCptspp)
   D-Glucose [periplasm] + Phosphoenolpyruvate [cytosol] => D-Glucose 6-phosphate [cytosol] + Pyruvate [cytosol]
   Genes: (BWG_RS12050 and BWG_RS07940 and BWG_RS12040 and BWG_RS12045) or (BWG_RS12050 and BWG_RS05270 and BWG_RS12040 and BWG_RS12045) or (BWG_RS08970 and BWG_RS08975 and BWG_RS08980 and BWG_RS12040 and BWG_RS12045)

129. Glycolate transport via sodium symport (periplasm) (GLYCLTt4pp)
   Glycolate [periplasm] + Sodium [periplasm] => Glycolate [cytosol] + Sodium [cytosol]
   Genes: BWG_RS20950

130. Glycolate transport via proton symport, reversible (periplasm) (GLYCLTt2rpp)
   Glycolate [periplasm] + H+ [periplasm] <=> Glycolate [cytosol] + H+ [cytosol]
   Genes: BWG_RS14905

131. Sn-Glycerol 3-phosphate transport via ABC system (periplasm) (GLYC3Pabcpp), EC 3.6.3.20
   ATP [cytosol] + Glycerol 3-phosphate [periplasm] + H2O [cytosol] => ADP [cytosol] + Glycerol 3-phosphate [cytosol] + H+ [cytosol] + Phosphate [cytosol]
   Genes: BWG_RS17330 and BWG_RS17335 and ugpC and BWG_RS17325

132. L-glutamate transport via proton symport, reversible (periplasm) (GLUt2rpp)
   L-Glutamate [periplasm] + H+ [periplasm] <=> L-Glutamate [cytosol] + H+ [cytosol]
   Genes: BWG_RS21000

133. 4-aminobutyrate/glutamate antiport (periplasm) (GLUABUTt7pp)
   4-Aminobutanoate [cytosol] + L-Glutamate [periplasm] <=> 4-Aminobutanoate [periplasm] + L-Glutamate [cytosol]
   Genes: BWG_RS07280

134. 4-aminobutyrate transport in via proton symport (periplasm) (ABUTt2pp)
   4-Aminobutanoate [periplasm] + H+ [periplasm] => 4-Aminobutanoate [cytosol] + H+ [cytosol]
   Genes: BWG_RS13305

135. Guanine transport via diffusion (periplasm) (GUAtpp)
   Guanine [periplasm] <=> Guanine [cytosol]

136. Glycine transport in via proton symport (periplasm) (GLYt2pp_copy1)
   Glycine [periplasm] + H+ [periplasm] => Glycine [cytosol] + H+ [cytosol]
   Genes: BWG_RS21695 or BWG_RS08885

137. L-glutamate transport via ABC system (periplasm) (GLUabcpp), EC 3.6.3.21
   ATP [cytosol] + L-Glutamate [periplasm] + H2O [cytosol] => ADP [cytosol] + L-Glutamate [cytosol] + H+ [cytosol] + Phosphate [cytosol]
   Genes: BWG_RS02930 and BWG_RS02925 and BWG_RS02920 and artP

138. Glycine betaine transport via proton symport (periplasm) (GLYBt2pp_copy1)
   Glycine betaine [periplasm] + H+ [periplasm] => Glycine betaine [cytosol] + H+ [cytosol]
   Genes: BWG_RS08885 or BWG_RS21175

139. Glycine betaine transport via ABC system (periplasm) (GLYBabcpp)
   ATP [cytosol] + Glycine betaine [periplasm] + H2O [cytosol] => ADP [cytosol] + Glycine betaine [cytosol] + H+ [cytosol] + Phosphate [cytosol]
   Genes: BWG_RS10570 and BWG_RS10575 and BWG_RS10580 and BWG_RS10585

140. D-glycerate transport via proton symport, reversible (periplasm) (GLYCAt2rpp)
   (R)-Glycerate [periplasm] + H+ [periplasm] <=> (R)-Glycerate [cytosol] + H+ [cytosol]
   Genes: BWG_RS13960 or BWG_RS15670

141. H2s transport (periplasm) (H2St1pp)
   Hydrogen sulfide [cytosol] => Hydrogen sulfide [periplasm]
   Genes: none (spontaneous)

142. Guanine transport in via proton symport (periplasm) (GUAt2pp)
   Guanine [periplasm] + H+ [periplasm] => Guanine [cytosol] + H+ [cytosol]
   Genes: BWG_RS18435

143. Guanosine transport in via proton symport (periplasm) (GSNt2pp)
   Guanosine [periplasm] + H+ [periplasm] => Guanosine [cytosol] + H+ [cytosol]
   Genes: BWG_RS14850

144. L-glutamine transport via ABC system (periplasm) (GLNabcpp), EC 3.6.3.21
   ATP [cytosol] + L-Glutamine [periplasm] + H2O [cytosol] => ADP [cytosol] + L-Glutamine [cytosol] + H+ [cytosol] + Phosphate [cytosol]
   Genes: BWG_RS03745 and BWG_RS03740 and glnQ

145. Glycine transport in via sodium symport (periplasm) (GLYt4pp)
   Glycine [periplasm] + Sodium [periplasm] => Glycine [cytosol] + Sodium [cytosol]
   Genes: BWG_RS00040

146. Sn-Glycerol 2-phosphate transport via ABC system (periplasm) (GLYC2Pabcpp)
   ATP [cytosol] + Glycerol 2-phosphate [periplasm] + H2O [cytosol] => ADP [cytosol] + Glycerol 2-phosphate [cytosol] + H+ [cytosol] + Phosphate [cytosol]
   Genes: BWG_RS17330 and BWG_RS17335 and ugpC and BWG_RS17325

147. Na+/glutamate symport (periplasm) (GLUt4pp)
   L-Glutamate [periplasm] + Sodium [periplasm] => L-Glutamate [cytosol] + Sodium [cytosol]
   Genes: BWG_RS18430

148. Glyceraldehyde facilitated diffusion (periplasm) (GLYALDtpp)
   D-Glyceraldehyde [periplasm] <=> D-Glyceraldehyde [cytosol]
   Genes: BWG_RS19865

149. Glycerol transport via channel (periplasm) (GLYCtpp)
   Glycerol [cytosol] <=> Glycerol [periplasm]
   Genes: BWG_RS19865 (can also be spontaneous)

150. Glycerol-3-phosphate : phosphate antiporter (periplasm) (GLYC3Pt6pp)
   Glycerol 3-phosphate [periplasm] + Phosphate [cytosol] => Glycerol 3-phosphate [cytosol] + Phosphate [periplasm]
   Genes: BWG_RS11135

151. Hydrogen transport diffusion (periplasm) (H2tpp)
   Hydrogen [periplasm] <=> Hydrogen [cytosol]
   Genes: none (spontaneous)

152. Fructose-6-phosphate transport via phosphate antiport (periplasm) (F6Pt6_2pp)
   D-Fructose 6-phosphate [periplasm] + 2 Phosphate [cytosol] => D-Fructose 6-phosphate [cytosol] + 2 Phosphate [periplasm]
   Genes: BWG_RS18510

153. Hexanoate transport via proton symport, reversible (periplasm) (HEXt2rpp)
   H+ [periplasm] + Hexanoate (n-C6:0) [periplasm] <=> H+ [cytosol] + Hexanoate (n-C6:0) [cytosol]
   Genes: BWG_RS11045

154. H2O transport via diffusion (periplasm) (H2Otpp)
   H2O [periplasm] <=> H2O [cytosol]
   Genes: BWG_RS04075 (can also be spontaneous)

155. Hypoxanthine transport (periplasm) (HYXNtpp)
   Hypoxanthine [periplasm] <=> Hypoxanthine [cytosol]

156. 3-(3-hydroxyphenyl)propionate transport via proton symport, reversible (periplasm) (HPPPNt2rpp)
   3-(3-hydroxy-phenyl)propionate [periplasm] + H+ [periplasm] <=> 3-(3-hydroxy-phenyl)propionate [cytosol] + H+ [cytosol]
   Genes: BWG_RS01355

157. 3-hydroxycinnamic acid transport via proton symport, reversible (periplasm) (HCINNMt2rpp)
   3-hydroxycinnamic acid [periplasm] + H+ [periplasm] <=> 3-hydroxycinnamic acid [cytosol] + H+ [cytosol]
   Genes: BWG_RS01355

158. L-idonate transport via proton symport, reversible (periplasm) (IDONt2rpp), EC 3.6.3
   H+ [periplasm] + L-Idonate [periplasm] <=> H+ [cytosol] + L-Idonate [cytosol]
   Genes: BWG_RS21970

159. Inosine transport in via proton symport (periplasm) (INSt2pp_copy1)
   H+ [periplasm] + Inosine [periplasm] => H+ [cytosol] + Inosine [cytosol]
   Genes: BWG_RS14850

160. Inosine transport in via proton symport (periplasm) (INSt2pp_copy2)
   H+ [periplasm] + Inosine [periplasm] <=> H+ [cytosol] + Inosine [cytosol]
   Genes: BWG_RS11990

161. KDO(2)-lipid IV A transport via ABC system (periplasm) (K2L4Aabcpp)
   ATP [cytosol] + H2O [cytosol] + KDO(2)-lipid IV(A) [cytosol] => ADP [cytosol] + H+ [cytosol] + KDO(2)-lipid IV(A) [periplasm] + Phosphate [cytosol]
   Genes: BWG_RS04275

162. Isethionate transport via ABC system (periplasm) (ISETACabcpp)
   ATP [cytosol] + H2O [cytosol] + Isethionic acid [periplasm] => ADP [cytosol] + H+ [cytosol] + Isethionic acid [cytosol] + Phosphate [cytosol]
   Genes: (BWG_RS01415 and tauB and BWG_RS01425) or (BWG_RS04390 and BWG_RS04375 and ssuC)

163. L-isoleucine transport via ABC system (periplasm) (ILEabcpp)
   ATP [cytosol] + H2O [cytosol] + L-Isoleucine [periplasm] => ADP [cytosol] + H+ [cytosol] + L-Isoleucine [cytosol] + Phosphate [cytosol]
   Genes: livF and BWG_RS17350 and BWG_RS17360 and BWG_RS17380 and BWG_RS17355

164. L-isoleucine reversible transport via proton symport (periplasm) (ILEt2rpp)
   H+ [periplasm] + L-Isoleucine [periplasm] <=> H+ [cytosol] + L-Isoleucine [cytosol]
   Genes: BWG_RS01605

165. L-histidine transport via ABC system (periplasm) (HISabcpp), EC 3.6.3.21
   ATP [cytosol] + H2O [cytosol] + L-Histidine [periplasm] => ADP [cytosol] + H+ [cytosol] + L-Histidine [cytosol] + Phosphate [cytosol]
   Genes: BWG_RS11495 and BWG_RS11485 and BWG_RS11480 and BWG_RS11490

166. L-histidine reversible transport via proton symport (periplasm) (HISt2rpp)
   H+ [periplasm] + L-Histidine [periplasm] <=> H+ [cytosol] + L-Histidine [cytosol]
   Genes: BWG_RS00570

167. L-homoserineserine efflux via proton symport (HOMt2pp)
   H+ [periplasm] + L-Homoserine [cytosol] => H+ [cytosol] + L-Homoserine [periplasm]
   Genes: BWG_RS03760 or rhtB

168. Indole transport via proton symport, reversible (periplasm) (INDOLEt2rpp)
   H+ [periplasm] + Indole [periplasm] <=> H+ [cytosol] + Indole [cytosol]
   Genes: BWG_RS15840

169. Na+/myo-inositol symporter (periplasm) (INOSTt4pp)
   Myo-Inositol [periplasm] + Sodium [periplasm] => Myo-Inositol [cytosol] + Sodium [cytosol]
   Genes: BWG_RS18590

170. Lipoate transport via proton symport (periplasm) (LIPOt2pp)
   H+ [periplasm] + Lipoate [periplasm] => H+ [cytosol] + Lipoate [cytosol]

171. L-lactate reversible transport via proton symport (periplasm) (L_LACt2rpp)
   H+ [periplasm] + L-Lactate [periplasm] <=> H+ [cytosol] + L-Lactate [cytosol]
   Genes: BWG_RS14905

172. L-leucine reversible transport via proton symport (periplasm) (LEUt2rpp)
   H+ [periplasm] + L-Leucine [periplasm] <=> H+ [cytosol] + L-Leucine [cytosol]
   Genes: BWG_RS01605

173. L-Lyxose transport via proton symport (periplasm) (LYXt2pp)
   H+ [periplasm] + L-Lyxose [periplasm] => H+ [cytosol] + L-Lyxose [cytosol]
   Genes: BWG_RS19765